Organisms with evidence: Castellaniella defragrans, Carpoglyphus lactis
Source: MetaCyc
The source copy stores no step order; order and directions below are inferred from shared metabolites.

Steps:
1. β-myrcene + H2O <=> (3S)-linalool (EC 4.2.1.127)
   enzyme: linalool dehydratase [Castellaniella defragrans], encoded by ldi (BN940_14136)
2. (3S)-linalool <=> geraniol (EC 5.4.4.4)
   enzyme: geraniol isomerase [Castellaniella defragrans], encoded by ldi (BN940_14136)
3. geraniol + NAD+ <=> geranial + NADH + H+ (EC 1.1.1.347)
   enzyme: geraniol dehydrogenase (NAD+) [Carpoglyphus lactis], encoded by gedh (B2NI93); inhibited by EDTA
   enzyme: geraniol dehydrogenase (NAD+) [Castellaniella defragrans], encoded by geoA (BN940_14111); cofactors: Zn2+
   enzyme: geraniol dehydrogenase, gene not recorded (protein citrol dehydrogenase)
4. geranial + NAD+ + H2O <=> geranate + NADH + 2 H+ (EC 1.2.1.86)
   enzyme: geranial dehydrogenase [Castellaniella defragrans], encoded by geoB (BN940_14181)
   enzyme: geranial dehydrogenase, gene not recorded (protein citral dehydrogenase)

Genes (4): ldi, gedh, geoA, geoB

Pathway name: β myrcene degradation

Identifier: PWY-7136
Synonyms: β myrcene degradation
Pathway class: Terpenoid Degradation
Expected taxonomic range: Pseudomonadota
